myxothiazol
Mus musculus, Comparative Toxicogenomics Database, MeSH C030517

Myxothiazol results in increased expression of protein:
- Ucp2 (PMID 18082129)

Interactions in context:
- myxothiazol inhibits the reaction [Sodium Chloride inhibits the reaction [Lipopolysaccharides results in increased expression of IL6 mRNA]] (PMID 23867654)
- myxothiazol inhibits the reaction [Oxygen deficiency results in increased activity of PRKCE protein] (PMID 17087917)
- myxothiazol inhibits the reaction [Sodium Chloride results in increased expression of SLC5A3 mRNA] (PMID 23867654)

Effects on cell and tissue processes:
- myxothiazol results in decreased mitochondrial electron transport, ubiquinol to cytochrome c, in Hepatocytes (PMID 33290831)
- [myxothiazol results in decreased mitochondrial electron transport, ubiquinol to cytochrome c] which results in increased chemical synthesis of Superoxides, in Hepatocytes (PMID 33290831)
- myxothiazol results in increased superoxide anion generation, in Cerebral Cortex, Neurons, Cells, Cultured (PMID 27029645)
